EC 2.4.1.41: polypeptide N-acetylgalactosaminyltransferase (BRENDA) (part 2 of 8)
Reaction: UDP-N-acetyl-alpha-D-galactosamine + polypeptide = UDP + N-acetyl-alpha-D-galactosaminyl-polypeptide

Wandall, H.H.; Hassan, H.; Mirgorodskaya, E.; Kristensen, A.K.; Roepstorff, P.; Bennett, E.P.; Nielsen, P.A.; Hollingsworth, M.A.; Burchell, J.; Taylor-Papadimitriou, J.; Clausen, H. Substrate specificities of three members of the human UDP-N-acetyl-alpha-D-galactosamine:polypeptide N-acetylgalactosaminyltransferase family, GalNAc-T1, -T2, and -T3 (1997), J. Biol. Chem., 272, 23503-23514.
Organisms: Homo sapiens
Protein: GalNAc-T1, -T2 and -T3
Natural substrates and products: UDP-N-acetyl-D-galactosamine + fibronectin -> UDP + N-acetyl-D-galactosaminyl-fibronectin (fibronectin is a physiological substrate for GalNAc-T3); UDP-N-acetyl-D-galactosamine + polypeptide -> UDP + N-acetyl-D-galactosaminyl-polypeptide (initiation of mucin-type O-glycosylation by a family of polypeptide GalNAc-transferases, of which each has a unique function)
Substrates and products: not: UDP-GlcNAc; UDP-galactose + Muc2 peptide -> UDP + galactosyl-Muc2 peptide (only GalNAc-T2, only with the Muc2 acceptor peptide); UDP-N-acetyl-D-galactosamine + HIV-V3 peptide -> UDP + N-acetyl-D-galactosaminyl-HIV-V3 peptide (HIVIIIBgp120, only GalNAc-T3); UDP-N-acetyl-D-galactosamine + human chorionic gonadotropin-beta peptide -> UDP + N-acetyl-D-galactosaminyl-human chorionic gonadotropin-beta peptide (only GalNAc-T2); UDP-N-acetyl-D-galactosamine + polypeptide -> UDP + N-acetyl-D-galactosaminyl-polypeptide (GalNAc-T1 and -T3: strict specificity for UDP-GalNAc, GalNAc-T2: utilizes UDP-GalNAc and UDP-Gal); UDP-N-acetyl-D-galactosamine + polypeptide -> UDP + N-acetyl-D-galactosaminyl-polypeptide (3 GalNAc-transferases: GalNAc-T1, -T2 and -T3 with distinct but partly overlapping specificities, dependent on the primary sequence of the acceptor substrate, acceptors: peptides based on Muc1 tandem repeat, TAP24, Muc2, Muc5AC, erythropoietin, hCG-beta, HIVIIIBgp120, ovine submaxillary mucin fragment, peptide derived from fibronectin, GalNAc-T1, -T2 and -T3 react at different rates with individual sites in the Muc1 repeat)
Metals and ions: Mn2+ (requirement); Mn2+ (Mn2+ cannot be replaced by Mg2+ or Ca2+); not activated by Mg2+ or Ca2+
KM: values for GalNAc-T1, -T2 and -T3 for different substrate peptides; 0.01 mM for UDP-GalNAc (GalNAc-T2); 0.027 mM for UDP-Gal (GalNAc-T2); 0.029 mM for UDP-GalNAc (GalNAc-T3); 0.062 mM for UDP-GalNAc (GalNAc-T1)
Specific activity: 0.5 µmol/min/mg (GalNAc-T2 and -T3); 0.6 µmol/min/mg (GalNAc-T1)
Localisation: soluble (recombinant GalNAc-T1, -T2 and -T3, expressed in Sf9 cells)
Temperature optimum: 37 °C (assay at)
Thermal stability: 30 °C (24 h, GalNAc-T1 and -T3: 40% loss of activity, GalNAc-T2: 60% loss of activity)
Cloning: expression of GalNAc-T1, -T2 and -T3 as soluble proteins in insect Sf9 cells
Purification: recombinant GalNAc-T1, -T2 and -T3, expressed in Sf9 cells

Bennett, E.P.; Hassan, H.; Hollingsworth, M.A.; Clausen, H. A novel human UDP-N-acetyl-D-galactosamine:polypeptide N-acetylgalactosaminyltransferase, GalNAc-T7, with specificity for partial GalNAc-glycosylated acceptor substrates (1999), FEBS Lett., 460, 226-230.
Organisms: Homo sapiens
Protein: GALNT7 (Q86SF2) (GalNAc-T7)
Natural substrates and products: UDP-N-acetyl-D-galactosamine + polypeptide -> UDP + N-acetyl-D-galactosaminyl-polypeptide (GalNAc-T7: functions as a follow-up enzyme in the initiation step of O-glycosylation); UDP-N-acetyl-D-galactosamine + polypeptide -> UDP + N-acetyl-D-galactosaminyl-polypeptide (initiation of mucin-type O-glycosylation by a family of polypeptide GalNAc-transferases, of which each has a unique function)
Substrates and products: GalNAc-T7: no activity with non-glycosylated peptides and GalNAc-glycosylated Muc1 substrate; multiple enzyme isoforms; amino acid sequences of seven GalNAc-transferases; UDP-N-acetyl-D-galactosamine + GalNAc-glycosylated peptide -> UDP + N-acetyl-D-galactosaminyl-GalNAc-glucosylated peptide (GalNAc-T7: exclusive specificity for partially GalNAc-glycosylated acceptor substrates, GalNAc-glycosylated peptide substrates derived from the tandem repeats of human Muc2 and rat submandibular gland mucin, specificity of GalNAc-T4); UDP-N-acetyl-D-galactosamine + polypeptide -> UDP + N-acetyl-D-galactosaminyl-polypeptide
Activators (+): GalNAc-T7: selectively activated by partial GalNAc glycosylation of peptide substrates derived from the tandem repeats of human Muc2 and rat submaxillary gland mucin
Localisation: membrane (GalNAc-T7: type II transmembrane protein with a hydrophobic signal anchor sequence in residues 10-24)
Cloning: GalNAc-T7 is cloned and expressed in insect Sf9 cells, open reading frame of 1974 bp, GALNT7 gene encoding GalNAc-T7 is localized on chromosome 4q31.1

Toba, S.; Tenno, M.; Konishi, M.; Mikami, T.; Itoh, N.; Kurosaka, A. Brain-specific expression of a novel human UDP-GalNAc:polypeptide N-acetylgalactosaminyltransferase (GalNAc-T9) (2000), Biochim. Biophys. Acta, 1493, 264-268.
Organisms: Homo sapiens
Protein: GalNAc-T9
Natural substrates and products: UDP-N-acetyl-D-galactosamine + polypeptide -> UDP + N-acetyl-D-galactosaminyl-polypeptide (GalNAc-T9 catalyzes O-glycosylation in brain); UDP-N-acetyl-D-galactosamine + polypeptide -> UDP + N-acetyl-D-galactosaminyl-polypeptide (primary step in the production of mucin-type O-linked oligosaccharide groups in glycoproteins)
Substrates and products: multiple enzyme isoforms; GalNAc-T9 contains a 485-amino acid putative catalytic region, GalNAc-T1, -T2, -T4 and -T8 belongs to the housekeeping enzymes with ubiquitous expression, GalNAc-T3, -T5, -T6, -T7 and -T9 belongs to the tissue-specific enzymes; amino acid sequences of seven GalNAc-transferases; UDP-N-acetyl-D-galactosamine + polypeptide -> UDP + N-acetyl-D-galactosaminyl-polypeptide
Localisation: membrane (GalNAc-T9: type II membrane protein with a 20-amino acid transmembrane domain, a 7-amino acid cytoplasmic domain and a 91-amino acid stem region)
Source tissue: brain (brain-specific expression of GalNAc-T9, mRNA is most abundant in cerebellum, lower levels in cerebral cortex, frontal lobe, temporal lobe and putamen); sublingual gland (GalNAc-T5 is most abundant in)
Cloning: GalNAc-T9 is cloned and characterized encoding a 603 amino acid protein, nucleotide and amino acid sequence

Ten Hagen, K.G.; Bedi, G.S.; Tetaert, D.; Kingsley, P.D.; Hagen, F.K.; Balys, M.M.; Beres, T.M.; Degand, P.; Tabak, L.A. Cloning and characterization of a ninth member of the UDP-GalNAc:polypeptide N-acetylgalactosaminyltransferase family, ppGaNTase-T9 (2001), J. Biol. Chem., 276, 17395-17404.
Organisms: Mus musculus, Rattus norvegicus
Protein: Galnt10 (Q925R7) (ppGaNTase-T9) [Rattus norvegicus]
Natural substrates and products: UDP-N-acetyl-D-galactosamine + polypeptide -> UDP + N-acetyl-D-galactosaminyl-polypeptide (diversely regulated ppGaNTase family may play a role in the various processes governing development) [Rattus norvegicus]; UDP-N-acetyl-D-galactosamine + polypeptide -> UDP + N-acetyl-D-galactosaminyl-polypeptide (initiation of mucin-type O-glycosylation by a family of polypeptide GalNAc-transferases, of which each has a unique function) [Mus musculus, Rattus norvegicus]
Substrates and products: multiple enzyme isoforms [Mus musculus, Rattus norvegicus]; 9 isoforms, ppGaNTase-T9 contains a 480-amino acid conserved region and shows no activity with non-glycosylated peptides [Rattus norvegicus]; UDP-N-acetyl-D-galactosamine + GalNAc-glycosylated peptide -> UDP + N-acetyl-D-galactosaminyl-GalNAc-glucosylated peptide (ppGaNTase-T9: acceptors are di- and triglycosylated MUC5AC and mono-glycosylated EA2, obtained by prior action of ppGaNTase-T1, but not the unmodified peptides, formation of a tetra-glycopeptide species from MUC5AC triglycopeptide substrate, ppGaNTase-T7 forms a hexa-glycopeptide species) [Rattus norvegicus]; UDP-N-acetyl-D-galactosamine + polypeptide -> UDP + N-acetyl-D-galactosaminyl-polypeptide [Mus musculus]; UDP-N-acetyl-D-galactosamine + polypeptide -> UDP + N-acetyl-D-galactosaminyl-polypeptide (transfer of GalNAc to a serine or threonine residue on the acceptor protein) [Rattus norvegicus]
Localisation: membrane [Mus musculus]; membrane (ppGaNTase-T9: type II integral membrane protein with a 20-amino acid transmembrane domain, a 9-amino acid cytoplasmic domain and a 94-amino acid stem region) [Rattus norvegicus]
Source tissue: brain [Mus musculus]; brain (ppGaNTase-T9, less amount) [Rattus norvegicus]; colon [Mus musculus]; colon (ppGaNTase-T9) [Rattus norvegicus]; embryo (embryonic day 14.5, ppGaNTase-T9 is expressed relatively abundantly compared with ppGaNTase-T7, accumulation in brain) [Mus musculus]; heart [Mus musculus]; heart (ppGaNTase-T9, less amount) [Rattus norvegicus]; lung [Mus musculus]; lung (ppGaNTase-T9, less amount) [Rattus norvegicus]; ovary [Mus musculus]; ovary (ppGaNTase-T9) [Rattus norvegicus]; small intestine [Mus musculus]; small intestine (ppGaNTase-T9) [Rattus norvegicus]; spleen [Mus musculus]; spleen (ppGaNTase-T9, less amount) [Rattus norvegicus]; stomach [Mus musculus]; stomach (ppGaNTase-T9, less amount) [Rattus norvegicus]; sublingual gland [Mus musculus]; sublingual gland (ppGaNTase-T9) [Rattus norvegicus]; testis (ppGaNTase-T9) [Rattus norvegicus]; uterine cervix [Mus musculus]; uterine cervix (ppGaNTase-T9, less amount) [Rattus norvegicus]; uterus [Mus musculus]; uterus (ppGaNTase-T9, less amount) [Rattus norvegicus]
Temperature optimum: 37 °C (assay at) [Mus musculus, Rattus norvegicus]
Cloning: gene encoding ppGaNTase-T9 from sublingual gland is cloned, characterized, sequenced and expressed transiently in COS7 cells, gene encodes a unique 603-amino acid protein [Rattus norvegicus]

Wang, H.; Tachibana, K.; Zhang, Y.; Iwasaki, H.; Kameyama, A.; Cheng, L.; Guo, J.; Hiruma, T.; Togayachi, A.; Kudo, T.; Kikuchi, N.; Narimatsu, H. Cloning and characterization of a novel UDP-GalNAc:polypeptide N-acetylgalactosaminyltransferase, pp-GalNAc-T14 (2003), Biochem. Biophys. Res. Commun., 300, 738-744.
Organisms: Homo sapiens
Protein: ppGalNAc-T14 and -T2
Natural substrates and products: UDP-N-acetyl-D-galactosamine + polypeptide -> UDP + N-acetyl-D-galactosaminyl-polypeptide (ppGalNAc-T14 may be involved in O-glycosylation in kidney); UDP-N-acetyl-D-galactosamine + polypeptide -> UDP + N-acetyl-D-galactosaminyl-polypeptide (catalyzes the first step in biosynthesis of O-linked oligosaccharides in many glycoproteins)
Substrates and products: multiple enzyme isoforms; 14 distinct isoforms different with regard to their expression and specificity, but overlaps also occur, ppGalNAc-T14 forms together with ppGalNAc-T2 a subfamily of ppGalNAc-T gene family; UDP-N-acetyl-D-galactosamine + GalNAc-glycosylated peptide -> UDP + N-acetyl-D-galactosaminyl-GalNAc-glucosylated peptide (ppGalNAc-T14 can utilize GalNAc transferred peptides as substrates); UDP-N-acetyl-D-galactosamine + polypeptide -> UDP + N-acetyl-D-galactosaminyl-polypeptide (ppGalNAc-T14: acceptors are mucin-derived peptides such as Muc2, Muc5AC, Muc7, Muc13); UDP-N-acetyl-D-galactosamine + polypeptide -> UDP + N-acetyl-D-galactosaminyl-polypeptide (transfer of GalNAc to a serine or threonine residue on the acceptor protein)
Localisation: Golgi apparatus; membrane (ppGalNAc-T14: type II membrane protein)
Source tissue: kidney (significantly high expression of ppGalNAc-T14); ppGalNAc-T14 is ubiquitously expressed
Temperature optimum: 37 °C (assay at)
Cloning: ppGalNAc-T14 and -T2 are cloned and expressed in Sf21 cells in a secreted form, 2 alternatively spliced isoforms of the ppGalNAc-T14 transcript are sequenced, major splicing form: 552-amino acid protein, ppGalNAc-T14 gene is mapped to chromosome 2p23.2
Purification: ppGalNAc-T14 and -T2, expressed in Sf21 cells

Zhang, Y.; Iwasaki, H.; Wang, H.; Kudo, T.; Kalka, T.B.; Hennet, T.; Kubota, T.; Cheng, L.; Inaba, N.; Gotoh, M.; Togayachi, A.; Guo, J.; Hisatomi, H.; Nakajima, K.; Nishihara, S.; Nakamura, M.; Marth, J.D.; Narimatsu, H. Cloning and characterization of a new human UDP-N-acetyl-alpha-D-galactosamine:polypeptide N-acetylgalactosaminyltransferase, designated pp-GalNAc-T13, that is specifically expressed in neurons and synthesizes GalNAc alpha-serine/threonine antigen (2003), J. Biol. Chem., 278, 573-584.
Organisms: Homo sapiens, Mus musculus
Protein: GALNT13 (Q8IUC8) (ppGalNAc-T13, -T1 and -T9) [Homo sapiens]; ppGalNAc-T13, subsequently termed ppGalNAc-T8 [Mus musculus]
Natural substrates and products: pp-GalNAc-T13 is specifically expressed in neurons and synthesizes Tn antigen [Homo sapiens]; UDP-N-acetyl-D-galactosamine + polypeptide -> UDP + N-acetyl-D-galactosaminyl-polypeptide [Mus musculus]; UDP-N-acetyl-D-galactosamine + polypeptide -> UDP + N-acetyl-D-galactosaminyl-polypeptide (ppGalNAc-T13: synthesis of O-glycan, specifically the Tn antigen in neurons) [Homo sapiens]; UDP-N-acetyl-D-galactosamine + syndecan-3 -> UDP + N-acetyl-D-galactosaminyl-syndecan-3 (syndecan-3 may be a natural substrate for GalNAc-T13) [Homo sapiens]
Substrates and products: multiple enzyme isoforms [Mus musculus, Homo sapiens]; UDP-N-acetyl-alpha-D-galactosamine + Muc7 peptide -> ? [Homo sapiens]; UDP-N-acetyl-alpha-D-galactosamine + SDC106 peptide -> ? [Homo sapiens]; UDP-N-acetyl-alpha-D-galactosamine + SDC155 peptide -> ? [Homo sapiens]; UDP-N-acetyl-alpha-D-galactosamine + SDC165 peptide -> ? [Homo sapiens]; UDP-N-acetyl-alpha-D-galactosamine + SDC284 peptide -> ? [Homo sapiens]; UDP-N-acetyl-D-galactosamine + polypeptide -> UDP + N-acetyl-D-galactosaminyl-polypeptide (ppGalNAc-T13: acceptors are mucin peptides, such as Muc1a', Muc5Ac and Muc7, forms a triplet Tn epitope, 3 consecutive GalNAc-Ser/Thr structures, on peptides encoded in syndecan-3, different substrate specificities of ppGalNAc-T1 and -T13) [Homo sapiens]
KM: 0.02 mM for Muc7 peptide (ppGalNac-T9) [Homo sapiens]; 0.046 mM for Muc7 peptide (ppGalNac-T13) [Homo sapiens]; 0.054 mM for Muc7 peptide (ppGalNac-T1) [Homo sapiens]; 0.07 mM for Muc1a' peptide (ppGalNac-T9) [Homo sapiens]; 0.07 mM for SDC284 peptide (derived from human syndecan-3, ppGalNac-T13) [Homo sapiens]; 0.11 mM for Muc1a' peptide (ppGalNac-T13) [Homo sapiens]; 0.19 mM for SDC284 peptide (derived from human syndecan-3, ppGalNac-T1) [Homo sapiens]; 0.23 mM for Muc1a' peptide (ppGalNac-T1) [Homo sapiens]; 0.38 mM for SDC165 peptide (derived from human syndecan-3, ppGalNac-T13) [Homo sapiens]; 0.63 mM for SDC155 peptide (derived from human syndecan-3, ppGalNac-T13) [Homo sapiens]; 0.96 mM for SDC284 peptide (derived from human syndecan-3, ppGalNac-T9) [Homo sapiens]; 1.33 mM for SDC106 peptide (derived from human syndecan-3, ppGalNac-T13) [Homo sapiens]
Localisation: membrane [Mus musculus]; membrane (ppGaNTase-T13: type II membrane protein with a 20-amino acid transmembrane segment and an 8-amino acid N-terminal cytoplasmic domain) [Homo sapiens]
Source tissue: brain (ppGalNAc-T13 expression only in brain, exclusively in neuronal cells) [Mus musculus]; brain (ppGalNAc-T13 is highly and restrictively expressed in brain, fetal brain, adult cerebellum and cerebral cortex, exclusively in neuronal cells) [Homo sapiens]; brain (pp-GalNAc-T13 is specifically expressed in neurons) [Homo sapiens]; ppGalNAc-T13: not in astrocytes [Mus musculus]; tissue distribution of several ppGalNAc-transferases [Mus musculus, Homo sapiens]; ppGalNAc-T1 is ubiquitously expressed, ppGalNAc-T13: not in glioblastoma cells and primary cultured astrocytes [Homo sapiens]; neuroblastoma cell (ppGalNAc-T13 is abundantly expressed in neuroblastoma cells) [Homo sapiens]; neuron (ppGalNAc-T13 is abundantly expressed in primary cultured neurons) [Homo sapiens]; neuron (pp-GalNAc-T13 is specifically expressed in neurons) [Homo sapiens]
Variants: ppGalNAc-T13 deficient mice with decrease in Tn antigen expression in the cerebellum [Mus musculus]
Temperature optimum: 37 °C (assay at) [Mus musculus, Homo sapiens]
Cloning: ppGalNAc-T13 and -T1 are localized to chromosome 2 and 18, ppGalNAc-T13 is cloned and sequenced, 556-amino acid protein [Mus musculus]; ppGalNAc-T13, -T1 and -T9 are cloned, and expressed in Sf21 or High FiveTM insect cells in a soluble form, ppGalNAc-T13: gene is localized to chromosome 2, nucleotide sequence encodes a 556-amino acid protein, ppGalNAc-T1 is localized to chromosome 18 [Homo sapiens]
Purification: ppGalNAc-T13, -T1 and -T9, expressed in Sf21 or High FiveTM insect cells [Homo sapiens]
Names used: pp-GalNAc-T13 [Homo sapiens]

Ten Hagen, K.G.; Tetaert, D.; Hagen, F.K.; Richet, C.; Beres, T.M.; Gagnon, J.; Balys, M.M.; VanWuyckhuyse, B.; Bedi, G.S.; Degand, P.; Tabak, L.A. Characterization of a UDP-GalNAc:polypeptide N-acetylgalactosaminyltransferase that displays glycopeptide N-acetylgalactosaminyltransferase activity (1999), J. Biol. Chem., 274, 27867-27874.
Organisms: Mus musculus, Rattus norvegicus
Protein: BALB/c mouse, ppGaNTase-T6, -T1 and -T4 [Mus musculus]; Galnt7 (Q9R0C5) (Wistar rats, ppGaNTase-T6, -T1 and -T4) [Rattus norvegicus]
Natural substrates and products: UDP-N-acetyl-D-galactosamine + polypeptide -> UDP + N-acetyl-D-galactosaminyl-polypeptide (initiation of mucin-type O-glycosylation by a family of polypeptide GalNAc-transferases, of which each has a unique function) [Mus musculus, Rattus norvegicus]; UDP-N-acetyl-D-galactosamine + polypeptide -> UDP + N-acetyl-D-galactosaminyl-polypeptide (O-glycosylation by ppGaNTase-Ts of multisite substrates may proceed in a specific hierarchical manner) [Mus musculus, Rattus norvegicus]
Substrates and products: multiple enzyme isoforms [Mus musculus, Rattus norvegicus]; ppGaNTase-T6: no activity with unglycosylated peptides [Rattus norvegicus]; UDP-N-acetyl-D-galactosamine + GalNAc-glycosylated peptide -> UDP + N-acetyl-D-galactosaminyl-GalNAc-glucosylated peptide (ppGaNTase-T6 requires at least 2 intact GalNAc residues in the substrate, acceptor: MUC5AC-glycopeptide, obtained by the action of ppGaNTase-T1) [Rattus norvegicus]; UDP-N-acetyl-D-galactosamine + polypeptide -> UDP + N-acetyl-D-galactosaminyl-polypeptide [Mus musculus]; UDP-N-acetyl-D-galactosamine + polypeptide -> UDP + N-acetyl-D-galactosaminyl-polypeptide (ppGaNTase-T1: acceptor is MUC5AC peptide, di-glycopeptide contains GalNAc at Thr-3 and -13, tri-glycopeptide an additional one at Ser-5) [Rattus norvegicus]
Localisation: membrane [Mus musculus]; membrane (ppGaNTase-T6: type II membrane protein with a 27-amino acid hydrophobic region) [Rattus norvegicus]
Source tissue: colon (ppGaNTase-T6) [Mus musculus, Rattus norvegicus]; traces of ppGaNTase-T6 in the ovary, cervix and uterus, ppGaNTase-T1 is present in all tissues examined [Mus musculus, Rattus norvegicus]; small intestine (ppGaNTase-T6) [Mus musculus, Rattus norvegicus]; stomach (ppGaNTase-T6) [Mus musculus, Rattus norvegicus]; sublingual gland (ppGaNTase-T6: highest level of mRNA) [Mus musculus, Rattus norvegicus]
Temperature optimum: 37 °C (assay at) [Mus musculus, Rattus norvegicus]
Cloning: amino acid sequences of ppGaNTase-T3 and T4 [Mus musculus]; ppGaNTase-T6 from sublingual gland is cloned, sequenced and expressed transiently in COS7 cells as secreted form, 657-amino acid protein, amino acid sequences of ppGaNTase-T1, -T5 and -T6 [Rattus norvegicus]

Elhammer, A.P.; Poorman, R.A.; Brown, E.; Maggiora, L.L.; Hoogerheide, J.G.; Kezdy, F.J. The specificity of UDP-GalNAc:polypeptide N-acetylgalactosaminyltransferase as inferred from a database of in vivo substrates and from the in vitro glycosylation of proteins and peptides (1993), J. Biol. Chem., 268, 10029-10038.
Organisms: Bos taurus
Protein: colostrum
Natural substrates and products: UDP-N-acetyl-D-galactosamine + polypeptide -> UDP + N-acetyl-D-galactosaminyl-polypeptide (catalyzes in vivo glycosylation of both threonine and serine)
Substrates and products: not: bovine cytochrome c; UDP-N-acetyl-alpha-D-galactosamine + Arg-Thr-Pro-Pro-Pro -> ?; UDP-N-acetyl-alpha-D-galactosamine + Pro-Pro-Ala-Ser-Thr-Ser-Ala-Pro-Gly -> ?; UDP-N-acetyl-D-galactosamine + apomucin -> UDP + N-acetyl-D-galactosaminyl-apomucin (bovine apomucin); UDP-N-acetyl-D-galactosamine + myelin basic protein -> UDP + N-acetyl-D-galactosaminyl-myelin basic protein; UDP-N-acetyl-D-galactosamine + polypeptide -> UDP + N-acetyl-D-galactosaminyl-polypeptide (broad specificity, acceptors: unglycosylated protein acceptors, synthetic peptides, O-glycosylates threonine about 35times faster than serine, specificity is determined by the amino acids in the acceptor peptide segment and its accessibility, enzymatic active site interacts with an 8-amino acid long segment of the substrate, spanning 3 amino acids preceding and 4 amino acids following the reactive Thr or Ser); UDP-N-acetyl-D-galactosamine + rhodanese -> UDP + N-acetyl-D-galactosaminyl-rhodanese (reduced and carboxylmethylated bovine rhodanese, at a lower rate than with myelin basic protein); UDP-N-acetyl-D-galactosamine + subtilisin -> UDP + N-acetyl-D-galactosaminyl-subtilisin (reduced and carboxylmethylated bacterial subtilisin, at a lower rate than with myelin basic protein or bovine rhodanese)
KM: 3.3 mM for Arg-Thr-Pro-Pro-Pro (derived from the major acceptor sequence in myelin basic protein); 6 mM for Pro-Pro-Ala-Ser-Thr-Ser-Ala-Pro-Gly

Hanisch, F.G.; Reis, C.A.; Clausen, H.; Paulsen, H. Evidence for glycosylation-dependent activities of polypeptide N-acetylgalactosaminyltransferases rGalNAc-T2 and -T4 on mucin glycopeptides (2001), Glycobiology, 11, 731-740.
Organisms: Homo sapiens
Protein: recombinant GalNAc-T2 and -T4
Natural substrates and products: UDP-N-acetyl-D-galactosamine + polypeptide -> UDP + N-acetyl-D-galactosaminyl-polypeptide (post-translational, initial reaction in O-linked oligosaccharide biosynthesis)
Substrates and products: multiple enzyme isoforms; all known rGalNAc-Ts are characterized by a putative lectin domain in their C-terminal regions; UDP-N-acetyl-D-galactosamine + GalNAc-glycosylated peptide -> UDP + N-acetyl-D-galactosaminyl-GalNAc-glucosylated peptide (rGalNAc-T4 is dependent on the presence of GalNAc on acceptor peptides, activity is triggered by a lectin-like interaction of enzyme with the glycopeptide directed by the putative lectin domain found in the C-terminal region, rGalNAc-T2 activity is enhanced on glycosylated acceptor peptides); UDP-N-acetyl-D-galactosamine + polypeptide -> UDP + N-acetyl-D-galactosaminyl-polypeptide (site-specific O-glycosylation by rGalNAc-T2 and -T4 is controlled by the primary sequence context and the position and structure of previously introduced O-glycans, acceptors: synthetic mucin-type peptides and glycopeptides derived from tandem repeat regions of MUC1, MUC2 and MUC4, minimum peptide length is required, which is larger for glycosylated substrates, concerted and sequential action of rGalNAc-T2 and -T4 fully glycosylates MUC1, but only partially MUC2 and MUC4 tandem repeat peptides); UDP-N-acetyl-D-galactosamine + polypeptide -> UDP + N-acetyl-D-galactosaminyl-polypeptide (transfer of GalNAc to a serine or threonine residue on the acceptor protein)
Inhibitors (-): fully GalNAc-substituted MUC1 repeat peptide (inhibits activity of rGalNAc-T4 and -T2); elongation of GalNAc by beta3-galactosylation inhibits rGalNAc-T4 activity completely and rGalNAc-T2 activity with respect to the acceptor site GSTA, not inhibited by GlcNAc
Localisation: Golgi apparatus
Temperature optimum: 37 °C (assay at)
Cloning: expression of secreted GalNAc-T4 in CHO cells
Purification: partial

Iwasaki, H.; Zhang, Y.; Tachibana, K.; Gotoh, M.; Kikuchi, N.; Kwon, Y.D.; Togayachi, A.; Kudo, T.; Kubota, T.; Narimatsu, H. Initiation of O-glycan synthesis in IgA1 hinge region is determined by a single enzyme, UDP-N-acetyl-alpha-D-galactosamine:polypeptide N-acetylgalactosaminyltransferase 2 (2003), J. Biol. Chem., 278, 5613-5621.
Organisms: Homo sapiens
Natural substrates and products: UDP-N-acetyl-D-galactosamine + polypeptide -> UDP + N-acetyl-D-galactosaminyl-polypeptide (initiation of mucin-type O-glycosylation by a family of polypeptide GalNAc-transferases, of which each has a unique function); UDP-N-acetyl-D-galactosamine + polypeptide -> UDP + N-acetyl-D-galactosaminyl-polypeptide (ppGalNAc-T2: initiation of O-glycosylation in the IgA1 hinge region)
Substrates and products: at least 11 human ppGalNAc-Ts; UDP-N-acetyl-D-galactosamine + GalNAc-glycosylated peptide -> UDP + N-acetyl-D-galactosaminyl-GalNAc-glucosylated peptide (ppGalNAc-T4 and -T7 prefer peptides having GalNAc residues as acceptor substrates); UDP-N-acetyl-D-galactosamine + immunoglobulin A1 -> UDP + N-acetyl-D-galactosaminyl-immunoglobulin A1 (O-linked glycosylation of the human IgA1 hinge region by ppGalNAc-T2, synthetic IgA hinge peptide: ppGalNAc-T2 shows strongest activity and is able to transfer GalNAc to almost all possible glycosylation sites, other ppGalNAc-Ts show extremely weak activities); UDP-N-acetyl-D-galactosamine + polypeptide -> UDP + N-acetyl-D-galactosaminyl-polypeptide (substrate specificities of recombinant ppGalNAc-T1, -T2, -T3, -T4, -T6 and T9)
Source tissue: B-lymphocyte cell line (expression of ppGalNAc-T1, -T2, -T3, -T4, -T6 and -T9 in B-cells and IgA-bearing B cells); myeloma cell line (expression of ppGalNAc-T1, -T2, -T3, -T4, -T6 and -T9 in NCI-H929 IgA myeloma cells)
Temperature optimum: 37 °C (assay at)
Cloning: cloning of ppGalNAc-T1, -T2, -T3, -T4, -T6 and T9 and expression as secreted proteins fused with a FLAG peptide in insect cells
Purification: recombinant ppGalNAc-T1, -T2, -T3, -T4, -T6 and T9, expressed in insect cells

Hagen, F.K.; Hazes, B.; Raffo, R.; deSa, D.; Tabak, L.A. Structure-function analysis of the UDP-N-acetyl-D-galactosamine: polypeptide N-acetylgalactosaminyltransferase. Essential residues lie in a predicted active site cleft resembling a lactose repressor fold (1999), J. Biol. Chem., 274, 6797-6803.
Organisms: Mus musculus
Natural substrates and products: UDP-N-acetyl-D-galactosamine + polypeptide -> UDP + N-acetyl-D-galactosaminyl-polypeptide (initiation of mucin-type O-glycosylation by a family of polypeptide GalNAc-transferases, of which each has a unique function)
Substrates and products: enzyme structure, GT1 motif, DXD motif, Gal/GalNAc-T motif; UDP-N-acetyl-D-galactosamine + polypeptide -> UDP + N-acetyl-D-galactosaminyl-polypeptide (ppGaNTase-T1: EA2 peptide acceptor, interdependence of binding of UDP-GalNAc and acceptor substrate, enzyme undergoes a conformational change upon sugar binding, equilibrium between open and closed states may be used as a regulation mechanism of activity)
Metals and ions: Mn2+ (requirement); metal-dependent enzyme
Localisation: Golgi apparatus; membrane (type II membrane protein)
Variants: D155N (ppGaNTase-T1 mutant with wild type level of enzyme activity, expression in COS7 cells is markedly compromised); D156Q (ppGaNTase-T1 mutant without enzyme activity); D209A (ppGaNTase-T1 mutant without enzyme activity); D209E (ppGaNTase-T1 mutant with very low enzyme activity); D209N (ppGaNTase-T1 mutant without enzyme activity); D310N (ppGaNTase-T1 mutant with 2% of enzyme activity); D375A (ppGaNTase-T1 mutant with little effect on enzyme activity); D375N (ppGaNTase-T1 mutant with little effect on enzyme activity); E127Q (ppGaNTase-T1 mutant with less than 1% of enzyme activity); E150Q (ppGaNTase-T1 mutant with wild type level of enzyme activity); E213Q (ppGaNTase-T1 mutant with less than 1% of enzyme activity); E319Q (ppGaNTase-T1 mutant without enzyme activity); E322Q (ppGaNTase-T1 mutant with 1% of enzyme activity); E376Q (ppGaNTase-T1 mutant with little effect on enzyme activity); H125F (active ppGaNTase-T1 mutant, near 3fold greater activity than wild type enzyme); H125Q (active ppGaNTase-T1 mutant); H211D (ppGaNTase-T1 mutant without enzyme activity); H341A (ppGaNTase-T1 mutant with little effect on enzyme activity); H341K (ppGaNTase-T1 mutant with little effect on enzyme activity); H341L (ppGaNTase-T1 mutant with little effect on enzyme activity); H341R (ppGaNTase-T1 mutant with little effect on enzyme activity); H341V (ppGaNTase-T1 mutant with little effect on enzyme activity); mutations in the C-terminal 128-amino acid ricin-like lectin motif of ppGaNTase-T1 do not alter its catalytic properties; N320A (ppGaNTase-T1 mutant with little effect on enzyme activity)
Cloning: ppGaNTase-T1 is cloned from kidney RNA, amino acid sequence, expression of ppGaNTases as secreted forms in COS7 cells
Purification: partial; recombinant ppGaNTases expressed in COS7 cells

Tenno, M.; Saeki, A.; Kezdy, F.J.; Elhammer, A.P.; Kurosaka, A. The lectin domain of UDP-GalNAc:polypeptide N-acetylgalactosaminyltransferase 1 is involved in O-glycosylation of a polypeptide with multiple acceptor sites (2002), J. Biol. Chem., 277, 47088-47096.
Organisms: Rattus norvegicus
Protein: GalNAc-T1
Natural substrates and products: UDP-N-acetyl-D-galactosamine + polypeptide -> UDP + N-acetyl-D-galactosaminyl-polypeptide (GalNAc-T1 glycosylates unmodified polypeptides in vivo); UDP-N-acetyl-D-galactosamine + polypeptide -> UDP + N-acetyl-D-galactosaminyl-polypeptide (initiation of mucin-type O-glycosylation by a family of polypeptide GalNAc-transferases, of which each has a unique function)
Substrates and products: contains a lectin-like repeat sequence at the C-terminus, role of GalNAc-T1 lectin domain, which is involved in glycosylation of substrates with multiple acceptor sites; UDP-N-acetyl-alpha-D-galactosamine + Gly-Val-Val-Pro-Thr-Val-Val-Pro-Gly -> ?; UDP-N-acetyl-alpha-D-galactosamine + Pro-Pro-Asp-Ala-Ala-Thr-Ala-Ala-Pro-Leu -> ?; UDP-N-acetyl-D-galactosamine + apomucin -> UDP + N-acetyl-D-galactosaminyl-apomucin (deglycosylated bovine submaxillary mucin); UDP-N-acetyl-D-galactosamine + apomucin -> UDP + N-acetyl-D-galactosaminyl-apomucin (GalNAc-T1); UDP-N-acetyl-D-galactosamine + GalNAc-glycosylated peptide -> UDP + N-acetyl-D-galactosaminyl-GalNAc-glucosylated peptide (GalNAc-T1 may also specifically recognize and glycosylate partially glycosylated acceptors); UDP-N-acetyl-D-galactosamine + polypeptide -> UDP + N-acetyl-D-galactosaminyl-polypeptide (GalNAc-T1: Asp-144 is the most important site for GalNAc recognition, primarily recognizes the UDP portion of UDP-GalNAc); UDP-N-acetyl-D-galactosamine + polypeptide -> UDP + N-acetyl-D-galactosaminyl-polypeptide (transfer of GalNAc to a serine or threonine residue on the acceptor protein)
Metals and ions: Mn2+ (essential for donor substrate binding)
Inhibitors (-): GalNAc (inhibition of GalNAc-T1 by free GalNAc: follow-up O-glycosylation of apomucin is sensitive, O-glycosylation of synthetic peptides containing a single glycosylation site is resistant); GalNAc-T1: follow-up glycosylation is inhibited by addition of beta1,3Gal to GalNAc, apomucin glycosylation is not inhibited by galactose, glucose, N-acetylglucosamine, mannose and fucose
Ki: 68 mM for GalNAc (inhibition of GalNAc-T1 mutant P-deltaN42); 175 mM for GalNAc (inhibition of GalNAc-T1 mutant D444A)
KM: increased values, mg/ml, for apomucin of several GalNAc-T1 mutants; 0.2 mM for Pro-Pro-Asp-Ala-Ala-Thr-Ala-Ala-Pro-Leu (GalNAc-T1); 0.8 mM for Gly-Val-Val-Pro-Thr-Val-Val-Pro-Gly (GalNAc-T1); 3.6 mM for UDP-GalNAc (GalNac-T1 mutant N465A); 4 mM for UDP-GalNAc (GalNac-T1 mutant G455Q); 4.4 mM for UDP-GalNAc (GalNac-T1 triple mutant D444A/D484A/D525A); 5.1 mM for UDP-GalNAc (GalNac-T1 mutants D444A and P-deltaN42); 5.4 mM for UDP-GalNAc (GalNac-T1 mutant F457A); 6.1 mM for UDP-GalNAc (GalNac-T1 mutant Q466A)
Localisation: membrane (type II membrane protein)
Variants: D444A (GalNAc-T1 mutant with severely impaired apomucin glycosylation, D444A/D484A/D525A triple mutant has significantly lower activity than D444A single mutant); F468A (GalNAc-T1 mutant with strongly reduced activity and decreased expression); G455Q (GalNAc-T1 mutant with reduced reactivity towards apomucin); site-directed mutagenesis at the C-terminus and its deletion inactivates GalNAc-T1, probably caused by conformational changes in the (QXW)3 repeats, deletion of the lectin domain results in complete loss of activity
Temperature optimum: 37 °C (assay at)
Cloning: deletion mutant GalNAc-T1 cDNA is cloned and expressed in COS7 cells
Purification: recombinant mutant GalNAc-T1, expressed in COS7 cells